lipopolysaccharide, E coli O55-B5 (part 3 of 3)
Homo sapiens, Comparative Toxicogenomics Database, MeSH C482199

- 9,10-dihydro-2,5-dimethoxyphenanthrene-1,7-diol inhibits the reaction [lipopolysaccharide, E coli O55-B5 results in increased expression of PTGS2 mRNA] (PMID 20590609)
- 9,10-dihydro-2,5-dimethoxyphenanthrene-1,7-diol inhibits the reaction [lipopolysaccharide, E coli O55-B5 results in increased expression of PTGS2 protein] (PMID 20590609)
- [acteoside co-treated with lipopolysaccharide, E coli O55-B5] results in decreased expression of PTGS2 mRNA (PMID 21756928)
- Fluvoxamine inhibits the reaction [lipopolysaccharide, E coli O55-B5 results in increased expression of PTGS2 mRNA] (PMID 27803785)
- [polydatin co-treated with lipopolysaccharide, E coli O55-B5] results in decreased expression of PTGS2 mRNA (PMID 21756928)
- [Quercetin co-treated with lipopolysaccharide, E coli O55-B5] results in decreased expression of PTGS2 mRNA (PMID 21756928)
- [Resveratrol co-treated with lipopolysaccharide, E coli O55-B5] results in decreased expression of PTGS2 mRNA (PMID 21756928)
- [Rutin co-treated with lipopolysaccharide, E coli O55-B5] results in decreased expression of PTGS2 mRNA (PMID 21756928)
- 5-(N-methyl-N-isobutyl)amiloride inhibits the reaction [lipopolysaccharide, E coli O55-B5 affects the localization of and results in increased activity of RELA protein] (PMID 12107048)
- 9,10-dihydro-2,5-dimethoxyphenanthrene-1,7-diol inhibits the reaction [lipopolysaccharide, E coli O55-B5 affects the localization of RELA protein] (PMID 20590609)
- 9,10-dihydro-2,5-dimethoxyphenanthrene-1,7-diol inhibits the reaction [lipopolysaccharide, E coli O55-B5 results in increased phosphorylation of RELA protein] (PMID 20590609)
- acteoside inhibits the reaction [lipopolysaccharide, E coli O55-B5 results in increased phosphorylation of RELA protein] (PMID 21756928)
- altertoxin II inhibits the reaction [lipopolysaccharide, E coli O55-B5 affects the localization of RELA protein] (PMID 32022557)
- Amiloride inhibits the reaction [lipopolysaccharide, E coli O55-B5 affects the localization of and results in increased activity of RELA protein] (PMID 12107048)
- [Carbon co-treated with lipopolysaccharide, E coli O55-B5] affects the localization of RELA protein (PMID 26880698)
- Cimetidine inhibits the reaction [lipopolysaccharide, E coli O55-B5 affects the localization of and results in increased activity of RELA protein] (PMID 12107048)
- Clonidine inhibits the reaction [lipopolysaccharide, E coli O55-B5 affects the localization of and results in increased activity of RELA protein] (PMID 12107048)
- ethylisopropylamiloride inhibits the reaction [lipopolysaccharide, E coli O55-B5 affects the localization of and results in increased activity of RELA protein] (PMID 12107048)
- Harmaline inhibits the reaction [lipopolysaccharide, E coli O55-B5 affects the localization of and results in increased activity of RELA protein] (PMID 12107048)
- lipopolysaccharide, E coli O55-B5 affects the localization of and results in increased activity of RELA protein (PMID 12107048)
- lipopolysaccharide, E coli O55-B5 results in increased activity of and affects the localization of RELA protein (PMID 25680285)
- polydatin inhibits the reaction [lipopolysaccharide, E coli O55-B5 results in increased phosphorylation of RELA protein] (PMID 21756928)
- Quercetin inhibits the reaction [lipopolysaccharide, E coli O55-B5 results in increased phosphorylation of RELA protein] (PMID 21756928)
- Resveratrol inhibits the reaction [lipopolysaccharide, E coli O55-B5 results in increased phosphorylation of RELA protein] (PMID 21756928)
- Rutin inhibits the reaction [lipopolysaccharide, E coli O55-B5 results in increased phosphorylation of RELA protein] (PMID 21756928)
- 1,5-dihydroxyisoquinoline inhibits the reaction [lipopolysaccharide, E coli O55-B5 results in decreased activity of SIRT1 protein] (PMID 25517228)
- lipopolysaccharide, E coli O55-B5 results in decreased activity of and results in increased ADP-ribosylation of SIRT1 protein (PMID 25517228)
- Niacinamide inhibits the reaction [1,5-dihydroxyisoquinoline inhibits the reaction [lipopolysaccharide, E coli O55-B5 results in decreased activity of SIRT1 protein]] (PMID 25517228)
- ferrostatin-1 inhibits the reaction [lipopolysaccharide, E coli O55-B5 results in decreased expression of SLC7A11 protein] (PMID 38454815)
- tempol inhibits the reaction [lipopolysaccharide, E coli O55-B5 results in decreased expression of SLC7A11 protein] (PMID 38454815)
- Resveratrol promotes the reaction [lipopolysaccharide, E coli O55-B5 results in increased expression of TFAM mRNA] (PMID 24041027)
- tin protoporphyrin IX inhibits the reaction [Resveratrol promotes the reaction [lipopolysaccharide, E coli O55-B5 results in increased expression of TFAM mRNA]] (PMID 24041027)
- [Carbon co-treated with lipopolysaccharide, E coli O55-B5] results in increased expression of TGFB1 mRNA (PMID 26880698)
- ethyl 6-(N-(2-chloro-4-fluorophenyl)sulfamoyl)cyclohex-1-ene-1-carboxylate inhibits the reaction [lipopolysaccharide, E coli O55-B5 results in increased secretion of TGFB1 protein] (PMID 36722465)
- pyrrolidine dithiocarbamic acid inhibits the reaction [lipopolysaccharide, E coli O55-B5 results in increased secretion of TGFB1 protein] (PMID 36722465)
- 9,10-dihydro-2,5-dimethoxyphenanthrene-1,7-diol inhibits the reaction [lipopolysaccharide, E coli O55-B5 results in increased expression of TIRAP mRNA] (PMID 20590609)
- 9,10-dihydro-2,5-dimethoxyphenanthrene-1,7-diol inhibits the reaction [lipopolysaccharide, E coli O55-B5 results in increased expression of TIRAP protein] (PMID 20590609)
- 9,10-dihydro-2,5-dimethoxyphenanthrene-1,7-diol inhibits the reaction [lipopolysaccharide, E coli O55-B5 results in increased activity of TLR4 protein] (PMID 20590609)
- [lipopolysaccharide, E coli O55-B5 binds to and results in increased activity of TLR4 protein] which results in increased secretion of TNF protein (PMID 23266719)
- Nanotubes, Carbon promotes the reaction [[lipopolysaccharide, E coli O55-B5 binds to and results in increased activity of TLR4 protein] which results in increased secretion of TNF protein] (PMID 23266719)
- wogonoside inhibits the reaction [lipopolysaccharide, E coli O55-B5 results in increased expression of TLR4 protein] (PMID 19428938)
- 1,7-dimethylxanthine inhibits the reaction [lipopolysaccharide, E coli O55-B5 results in increased expression of TNF protein] (PMID 19962977)
- 9,10-dihydro-2,5-dimethoxyphenanthrene-1,7-diol inhibits the reaction [lipopolysaccharide, E coli O55-B5 results in increased expression of TNF mRNA] (PMID 20590609)
- 9,10-dihydro-2,5-dimethoxyphenanthrene-1,7-diol inhibits the reaction [lipopolysaccharide, E coli O55-B5 results in increased secretion of TNF protein] (PMID 20590609)
- Acyclovir inhibits the reaction [lipopolysaccharide, E coli O55-B5 results in increased secretion of TNF protein] (PMID 36416909)
- Azathioprine inhibits the reaction [lipopolysaccharide, E coli O55-B5 results in increased secretion of TNF protein] (PMID 36416909)
- Benzene inhibits the reaction [lipopolysaccharide, E coli O55-B5 results in increased secretion of TNF protein] (PMID 36416909)
- Benzoic Acid inhibits the reaction [lipopolysaccharide, E coli O55-B5 results in increased secretion of TNF protein] (PMID 36416909)
- Calcium Chloride inhibits the reaction [lipopolysaccharide, E coli O55-B5 results in increased secretion of TNF protein] (PMID 36416909)
- chlorobenzene inhibits the reaction [lipopolysaccharide, E coli O55-B5 results in increased secretion of TNF protein] (PMID 36416909)
- Cyclophosphamide inhibits the reaction [lipopolysaccharide, E coli O55-B5 results in increased secretion of TNF protein] (PMID 36416909)
- Cyclosporine inhibits the reaction [lipopolysaccharide, E coli O55-B5 results in increased secretion of TNF protein] (PMID 36416909)
- Dexamethasone inhibits the reaction [lipopolysaccharide, E coli O55-B5 results in increased secretion of TNF protein] (PMID 36416909)
- Dichloroacetic Acid inhibits the reaction [lipopolysaccharide, E coli O55-B5 results in increased secretion of TNF protein] (PMID 36416909)
- Formaldehyde inhibits the reaction [lipopolysaccharide, E coli O55-B5 results in increased secretion of TNF protein] (PMID 36416909)
- Genistein promotes the reaction [lipopolysaccharide, E coli O55-B5 results in increased secretion of TNF protein] (PMID 36416909)
- Lactic Acid promotes the reaction [lipopolysaccharide, E coli O55-B5 results in increased secretion of TNF protein] (PMID 36416909)
- lead chloride promotes the reaction [lipopolysaccharide, E coli O55-B5 results in increased secretion of TNF protein] (PMID 36416909)
- [lipopolysaccharide, E coli O55-B5 co-treated with TNF protein] results in increased expression of VCAM1 mRNA (PMID 17880982)
- [lipopolysaccharide, E coli O55-B5 co-treated with TNF protein] results in increased expression of VCAM1 protein (PMID 17880982)
- lipopolysaccharide, E coli O55-B5 inhibits the reaction [Croton Oil results in increased expression of TNF protein] (PMID 8006454)
- lipopolysaccharide, E coli O55-B5 promotes the reaction [nickel chloride results in increased expression of TNF protein] (PMID 25803856)
- Mercuric Chloride inhibits the reaction [lipopolysaccharide, E coli O55-B5 results in increased secretion of TNF protein] (PMID 36416909)
- methyl salicylate inhibits the reaction [lipopolysaccharide, E coli O55-B5 results in increased secretion of TNF protein] (PMID 36416909)
- nonylphenol inhibits the reaction [lipopolysaccharide, E coli O55-B5 results in increased secretion of TNF protein] (PMID 36416909)
- Prednisolone inhibits the reaction [lipopolysaccharide, E coli O55-B5 results in increased secretion of TNF protein] (PMID 36416909)
- quercetin 3-O-glucuronide inhibits the reaction [[lipopolysaccharide, E coli O55-B5 co-treated with TNF protein] results in increased expression of VCAM1 protein] (PMID 17880982)
- quercetin 3'-sulfate inhibits the reaction [[lipopolysaccharide, E coli O55-B5 co-treated with TNF protein] results in increased expression of VCAM1 protein] (PMID 17880982)
- Quercetin inhibits the reaction [[lipopolysaccharide, E coli O55-B5 co-treated with TNF protein] results in increased expression of VCAM1 mRNA] (PMID 17880982)
- Quercetin inhibits the reaction [[lipopolysaccharide, E coli O55-B5 co-treated with TNF protein] results in increased expression of VCAM1 protein] (PMID 17880982)
- Salicylic Acid inhibits the reaction [lipopolysaccharide, E coli O55-B5 results in increased secretion of TNF protein] (PMID 36416909)
- Sodium Dodecyl Sulfate inhibits the reaction [lipopolysaccharide, E coli O55-B5 results in increased secretion of TNF protein] (PMID 36416909)
- Styrene promotes the reaction [lipopolysaccharide, E coli O55-B5 results in increased secretion of TNF protein] (PMID 36416909)
- Tacrolimus inhibits the reaction [lipopolysaccharide, E coli O55-B5 results in increased secretion of TNF protein] (PMID 36416909)
- Tetradecanoylphorbol Acetate promotes the reaction [lipopolysaccharide, E coli O55-B5 results in increased secretion of TNF protein] (PMID 36416909)
- theaflavin-3,3'-digallate inhibits the reaction [lipopolysaccharide, E coli O55-B5 results in increased expression of TNF mRNA] (PMID 27871911)
- tin protoporphyrin IX inhibits the reaction [lipopolysaccharide, E coli O55-B5 results in increased expression of TNF mRNA] (PMID 24041027)
- tofacitinib inhibits the reaction [lipopolysaccharide, E coli O55-B5 results in increased secretion of TNF protein] (PMID 36416909)
- Toluene inhibits the reaction [lipopolysaccharide, E coli O55-B5 results in increased secretion of TNF protein] (PMID 36416909)
- vanillin inhibits the reaction [lipopolysaccharide, E coli O55-B5 results in increased secretion of TNF protein] (PMID 36416909)
- Xylenes inhibits the reaction [lipopolysaccharide, E coli O55-B5 results in increased secretion of TNF protein] (PMID 36416909)
- lipopolysaccharide, E coli O55-B5 promotes the reaction [Resveratrol results in increased expression of UQCRC1 protein] (PMID 24041027)
- Resveratrol promotes the reaction [lipopolysaccharide, E coli O55-B5 results in increased expression of UQCRC1 protein] (PMID 24041027)
- tin protoporphyrin IX inhibits the reaction [lipopolysaccharide, E coli O55-B5 promotes the reaction [Resveratrol results in increased expression of UQCRC1 protein]] (PMID 24041027)
- tin protoporphyrin IX inhibits the reaction [Resveratrol promotes the reaction [lipopolysaccharide, E coli O55-B5 results in increased expression of UQCRC1 protein]] (PMID 24041027)
- Fluvoxamine inhibits the reaction [lipopolysaccharide, E coli O55-B5 results in increased expression of VCAM1 mRNA] (PMID 27803785)
- ethyl 6-(N-(2-chloro-4-fluorophenyl)sulfamoyl)cyclohex-1-ene-1-carboxylate inhibits the reaction [lipopolysaccharide, E coli O55-B5 results in increased expression of VIM protein] (PMID 36722465)
- pyrrolidine dithiocarbamic acid inhibits the reaction [lipopolysaccharide, E coli O55-B5 results in increased expression of VIM protein] (PMID 36722465)

Effects on cell and tissue processes:
- ethyl 6-(N-(2-chloro-4-fluorophenyl)sulfamoyl)cyclohex-1-ene-1-carboxylate inhibits the reaction [lipopolysaccharide, E coli O55-B5 results in increased cell chemotaxis], in Esophagus, Cell Line, Tumor (PMID 36722465)
- lipopolysaccharide, E coli O55-B5 inhibits the reaction [Carbon results in increased cell chemotaxis], in Lung, Cell Line, Tumor (PMID 26880698)
- lipopolysaccharide, E coli O55-B5 results in increased cell chemotaxis, in Lung, Cell Line, Tumor (PMID 26880698)
- lipopolysaccharide, E coli O55-B5 results in increased cell chemotaxis, in Esophagus, Cell Line, Tumor (PMID 36722465)
- pyrrolidine dithiocarbamic acid inhibits the reaction [lipopolysaccharide, E coli O55-B5 results in increased cell chemotaxis], in Esophagus, Cell Line, Tumor (PMID 36722465)
- ethyl 6-(N-(2-chloro-4-fluorophenyl)sulfamoyl)cyclohex-1-ene-1-carboxylate inhibits the reaction [lipopolysaccharide, E coli O55-B5 results in increased cell migration], in Esophagus, Cell Line, Tumor (PMID 36722465)
- lipopolysaccharide, E coli O55-B5 results in increased cell migration, in Esophagus, Cell Line, Tumor (PMID 36722465)
- pyrrolidine dithiocarbamic acid inhibits the reaction [lipopolysaccharide, E coli O55-B5 results in increased cell migration], in Esophagus, Cell Line, Tumor (PMID 36722465)
- ethyl 6-(N-(2-chloro-4-fluorophenyl)sulfamoyl)cyclohex-1-ene-1-carboxylate inhibits the reaction [lipopolysaccharide, E coli O55-B5 results in increased cell population proliferation], in Esophagus, Cell Line, Tumor (PMID 36722465)
- lipopolysaccharide, E coli O55-B5 results in increased cell population proliferation, in Esophagus, Cell Line, Tumor (PMID 36722465)
- pyrrolidine dithiocarbamic acid inhibits the reaction [lipopolysaccharide, E coli O55-B5 results in increased cell population proliferation], in Esophagus, Cell Line, Tumor (PMID 36722465)
- ferrostatin-1 inhibits the reaction [[lipopolysaccharide, E coli O55-B5 affects cellular iron ion homeostasis] which results in increased abundance of Iron], in Bronchi, Cell Line, Transformed (PMID 38454815)
- lipopolysaccharide, E coli O55-B5 affects cellular iron ion homeostasis, in Bronchi, Cell Line, Transformed (PMID 38454815)
- [lipopolysaccharide, E coli O55-B5 affects cellular iron ion homeostasis] which results in increased abundance of Iron, in Bronchi, Cell Line, Transformed (PMID 38454815)
- tempol inhibits the reaction [[lipopolysaccharide, E coli O55-B5 affects cellular iron ion homeostasis] which results in increased abundance of Iron], in Bronchi, Cell Line, Transformed (PMID 38454815)
- ferrostatin-1 inhibits the reaction [lipopolysaccharide, E coli O55-B5 results in decreased cellular metabolic process], in Bronchi, Cell Line, Transformed (PMID 38454815)
- [lipopolysaccharide, E coli O55-B5 co-treated with altertoxin II] results in increased cellular metabolic process, in THP-1 Cells (PMID 32022557)
- lipopolysaccharide, E coli O55-B5 results in decreased cellular metabolic process, in Bronchi, Cell Line, Transformed (PMID 38454815)
- tempol inhibits the reaction [lipopolysaccharide, E coli O55-B5 results in decreased cellular metabolic process], in Bronchi, Cell Line, Transformed (PMID 38454815)
- lipopolysaccharide, E coli O55-B5 results in increased detection of oxidative stress, in Bronchi, Cell Line, Transformed (PMID 38454815)
- [lipopolysaccharide, E coli O55-B5 results in increased detection of oxidative stress] which results in increased abundance of Reactive Oxygen Species, in Bronchi, Cell Line, Transformed (PMID 38454815)
- tempol inhibits the reaction [[lipopolysaccharide, E coli O55-B5 results in increased detection of oxidative stress] which results in increased abundance of Reactive Oxygen Species], in Bronchi, Cell Line, Transformed (PMID 38454815)
- lipopolysaccharide, E coli O55-B5 results in increased ferroptosis, in Bronchi, Cell Line, Transformed (PMID 38454815)
- [lipopolysaccharide, E coli O55-B5 results in increased ferroptosis] which results in increased abundance of Iron, in Bronchi, Cell Line, Transformed (PMID 38454815)
- tempol inhibits the reaction [[lipopolysaccharide, E coli O55-B5 results in increased ferroptosis] which results in increased abundance of Iron], in Bronchi, Cell Line, Transformed (PMID 38454815)
- ferrostatin-1 inhibits the reaction [[lipopolysaccharide, E coli O55-B5 affects glutathione metabolic process] which results in decreased abundance of Glutathione], in Bronchi, Cell Line, Transformed (PMID 38454815)
- lipopolysaccharide, E coli O55-B5 affects glutathione metabolic process, in Bronchi, Cell Line, Transformed (PMID 38454815)
- [lipopolysaccharide, E coli O55-B5 affects glutathione metabolic process] which results in decreased abundance of Glutathione, in Bronchi, Cell Line, Transformed (PMID 38454815)
- [lipopolysaccharide, E coli O55-B5 affects glutathione metabolic process] which results in increased abundance of Glutathione Disulfide, in Bronchi, Cell Line, Transformed (PMID 38454815)
- NFE2L2 protein affects the reaction [tempol inhibits the reaction [[lipopolysaccharide, E coli O55-B5 affects glutathione metabolic process] which results in decreased abundance of Glutathione]], in Bronchi, Cell Line, Transformed (PMID 38454815)
- NFE2L2 protein affects the reaction [tempol inhibits the reaction [[lipopolysaccharide, E coli O55-B5 affects glutathione metabolic process] which results in increased abundance of Glutathione Disulfide]], in Bronchi, Cell Line, Transformed (PMID 38454815)
- NFE2L2 protein inhibits the reaction [[lipopolysaccharide, E coli O55-B5 affects glutathione metabolic process] which results in decreased abundance of Glutathione], in Bronchi, Cell Line, Transformed (PMID 38454815)
- NFE2L2 protein inhibits the reaction [[lipopolysaccharide, E coli O55-B5 affects glutathione metabolic process] which results in increased abundance of Glutathione Disulfide], in Bronchi, Cell Line, Transformed (PMID 38454815)
- tempol inhibits the reaction [[lipopolysaccharide, E coli O55-B5 affects glutathione metabolic process] which results in decreased abundance of Glutathione], in Bronchi, Cell Line, Transformed (PMID 38454815)
- tempol inhibits the reaction [[lipopolysaccharide, E coli O55-B5 affects glutathione metabolic process] which results in increased abundance of Glutathione Disulfide], in Bronchi, Cell Line, Transformed (PMID 38454815)
- tempol promotes the reaction [NFE2L2 protein inhibits the reaction [[lipopolysaccharide, E coli O55-B5 affects glutathione metabolic process] which results in decreased abundance of Glutathione]], in Bronchi, Cell Line, Transformed (PMID 38454815)
- 1,5-dihydroxyisoquinoline inhibits the reaction [lipopolysaccharide, E coli O55-B5 results in decreased histone deacetylase activity], in THP-1 Cells (PMID 25517228)
- lipopolysaccharide, E coli O55-B5 results in decreased histone deacetylase activity, in THP-1 Cells (PMID 25517228)
- ferrostatin-1 inhibits the reaction [[lipopolysaccharide, E coli O55-B5 results in increased lipid oxidation] which results in increased abundance of Malondialdehyde], in Bronchi, Cell Line, Transformed (PMID 38454815)
- lipopolysaccharide, E coli O55-B5 results in increased lipid oxidation, in Bronchi, Cell Line, Transformed (PMID 38454815)
- [lipopolysaccharide, E coli O55-B5 results in increased lipid oxidation] which results in increased abundance of Malondialdehyde, in Bronchi, Cell Line, Transformed (PMID 38454815)
- lipopolysaccharide, E coli O55-B5 results in increased mature conventional dendritic cell differentiation, in Monocytes (PMID 25673294)
- [lipopolysaccharide, E coli O55-B5 co-treated with Acetylcysteine co-treated with altertoxin II] affects mitochondrial membrane organization, in THP-1 Cells, Mitochondrial Membranes (PMID 32022557)
- [lipopolysaccharide, E coli O55-B5 co-treated with methyl-beta-cyclodextrin co-treated with altertoxin II] affects mitochondrial membrane organization, in THP-1 Cells, Mitochondrial Membranes (PMID 32022557)
- lipopolysaccharide, E coli O55-B5 affects mitochondrion localization, in THP-1 Cells, Mitochondria (PMID 32022557)
- [altertoxin II co-treated with lipopolysaccharide, E coli O55-B5 co-treated with methyl-beta-cyclodextrin] affects plasma membrane organization, in THP-1 Cells, Cell Membrane (PMID 32022557)
- [lipopolysaccharide, E coli O55-B5 co-treated with methyl-beta-cyclodextrin] affects plasma membrane organization, in THP-1 Cells, Cell Membrane (PMID 32022557)
- lipopolysaccharide, E coli O55-B5 results in increased positive regulation of apoptotic process, in Monocytes (PMID 24073415)
- [MVK protein mutant form results in increased susceptibility to lipopolysaccharide, E coli O55-B5] which results in increased positive regulation of inflammatory response, in Monocytes (PMID 21430599)
- tipifarnib inhibits the reaction [[MVK protein mutant form results in increased susceptibility to lipopolysaccharide, E coli O55-B5] which results in increased positive regulation of inflammatory response], in Monocytes (PMID 21430599)
- lipopolysaccharide, E coli O55-B5 results in increased positive regulation of NLRP3 inflammasome complex assembly, in Monocytes (PMID 24073415)
- Indomethacin inhibits the reaction [[lipopolysaccharide, E coli O55-B5 affects prostaglandin metabolic process] which results in increased abundance of Dinoprostone], in Blood (PMID 10027849)
- lipopolysaccharide, E coli O55-B5 affects prostaglandin metabolic process, in Blood (PMID 10027849)
- [lipopolysaccharide, E coli O55-B5 affects prostaglandin metabolic process] which results in increased abundance of Dinoprostone, in Blood (PMID 10027849)
- N-(2-cyclohexyloxy-4-nitrophenyl)methanesulfonamide inhibits the reaction [[lipopolysaccharide, E coli O55-B5 affects prostaglandin metabolic process] which results in increased abundance of Dinoprostone], in Blood (PMID 10027849)
- altertoxin II inhibits the reaction [[lipopolysaccharide, E coli O55-B5 affects protein import into nucleus] which results in increased import of RELA protein], in THP-1 Cells (PMID 32022557)
- lipopolysaccharide, E coli O55-B5 affects protein import into nucleus, in THP-1 Cells (PMID 32022557)
- [lipopolysaccharide, E coli O55-B5 affects protein import into nucleus] which results in increased import of RELA protein, in THP-1 Cells (PMID 32022557)
- BRD2 mutant form inhibits the reaction [lipopolysaccharide, E coli O55-B5 results in increased reactive oxygen species biosynthetic process], in Lung, Cell Line, Tumor (PMID 26212199)
- lipopolysaccharide, E coli O55-B5 results in increased reactive oxygen species biosynthetic process, in Lung, Cell Line, Tumor (PMID 26212199)
- ferrostatin-1 inhibits the reaction [[lipopolysaccharide, E coli O55-B5 results in increased reactive oxygen species metabolic process] which results in increased abundance of Reactive Oxygen Species], in Bronchi, Cell Line, Transformed (PMID 38454815)
- lipopolysaccharide, E coli O55-B5 results in increased reactive oxygen species metabolic process, in Hep G2 Cells (PMID 24041027)
- lipopolysaccharide, E coli O55-B5 results in increased reactive oxygen species metabolic process, in Bronchi, Cell Line, Transformed (PMID 38454815)
- [lipopolysaccharide, E coli O55-B5 results in increased reactive oxygen species metabolic process] which results in increased abundance of Reactive Oxygen Species, in Bronchi, Cell Line, Transformed (PMID 38454815)
- NFE2L2 protein affects the reaction [tempol inhibits the reaction [[lipopolysaccharide, E coli O55-B5 results in increased reactive oxygen species metabolic process] which results in increased abundance of Reactive Oxygen Species]], in Bronchi, Cell Line, Transformed (PMID 38454815)
- NFE2L2 protein inhibits the reaction [[lipopolysaccharide, E coli O55-B5 results in increased reactive oxygen species metabolic process] which results in increased abundance of Reactive Oxygen Species], in Bronchi, Cell Line, Transformed (PMID 38454815)
- Resveratrol inhibits the reaction [lipopolysaccharide, E coli O55-B5 results in increased reactive oxygen species metabolic process], in Hep G2 Cells (PMID 24041027)
- tempol inhibits the reaction [[lipopolysaccharide, E coli O55-B5 results in increased reactive oxygen species metabolic process] which results in increased abundance of Reactive Oxygen Species], in Bronchi, Cell Line, Transformed (PMID 38454815)
- tempol promotes the reaction [NFE2L2 protein inhibits the reaction [[lipopolysaccharide, E coli O55-B5 results in increased reactive oxygen species metabolic process] which results in increased abundance of Reactive Oxygen Species]], in Bronchi, Cell Line, Transformed (PMID 38454815)
- tin protoporphyrin IX inhibits the reaction [Resveratrol inhibits the reaction [lipopolysaccharide, E coli O55-B5 results in increased reactive oxygen species metabolic process]], in Hep G2 Cells (PMID 24041027)
- [lipopolysaccharide, E coli O55-B5 co-treated with altertoxin II] affects superoxide anion generation, in THP-1 Cells (PMID 32022557)
- [lipopolysaccharide, E coli O55-B5 co-treated with methyl-beta-cyclodextrin] affects superoxide anion generation, in THP-1 Cells (PMID 32022557)
